episterone (cpd23632) in ModelSEED biochemistry

formula C28H44O, charge 0, mass 396.0; SMILES C=C(CC[C@@H](C)[C@H]1CC[C@H]2C3=CC[C@H]4CC(=O)CC[C@]4(C)[C@H]3CC[C@]12C)C(C)C; InChIKey XFPWUGLDJACLNZ-GZTYTQPTSA-N

Synonyms: ergosta-7,24(28)-dien-3-one, (5alpha)-

MetaCyc CPD-12910

Formed in:
- NAD + 4alpha-carboxy-ergosta-7,24(241)-dien-3beta-ol <=> NADH + CO2 + episterone (rxn22244, EC 1.1.1.-)
Consumed in:
- NADPH + H+ + episterone <=> NADP + Episterol (rxn22245, EC 1.1.1.-)